Pathway figure: The folic acid biosynthesis pathway diagram
Paper: Automation of gene assignments to metabolic pathways using high-throughput expression data. Liviu Popescu, et al. BMC Bioinformatics. 2005;6:217-217. PMC1239907, F4

Caption: The folic acid biosynthesis pathway diagram. See Figure 2 for description. Note that FOL1, ADE3 and MIS1 are multi-functional enzymes.
